# propafenone
Type: synthetic organic, approved drug

Targets:
- β1-adrenoceptor [ADRB1] (antagonist, non-selective; pKi 6.7; human; PMID 6141285)
- β1-adrenoceptor [Adrb1] (antagonist; pKi 7.5; rat; PMID 6141285)
- β2-adrenoceptor [Adrb2] (antagonist, non-selective; pKi 8.6; rat; PMID 6141285)
- Kv1.5 [KCNA5] (channel blocker; pIC50 4.4; human; PMID 9846634)